# OFD1
Organism: Homo sapiens

Complexes listed under this subunit:
- KIAA0753-FOR20-OFD1 complex: OFD1, KIAA0753, CEP20 [CORUM; PMID 26643951]